2-(9Z-octadecenoyl)-glycerol + (9Z,12Z)-octadecadienoyl-CoA = 1-(9Z,12Z)-octadecadienoyl-2-(9Z)-octadecenoyl-sn-glycerol + CoA
Rhea reaction RHEA:38083

Left side:
- 2-(9Z-octadecenoyl)-glycerol [2-oleoylglycerol]: CHEBI:73990; formula C21H40O4, charge 0; SMILES CCCCCCCC/C=C\CCCCCCCC(=O)OC(CO)CO
- (9Z,12Z)-octadecadienoyl-CoA [linoleoyl-CoA(4−)]: CHEBI:57383; formula C39H62N7O17P3S, charge -4; SMILES CCCCC/C=C\C/C=C\CCCCCCCC(=O)SCCNC(=O)CCNC(=O)[C@H](O)C(C)(C)COP(=O)([O-])OP(=O)([O-])OC[C@H]1O[C@@H](n2cnc3c(N)ncnc32)[C@H](O)[C@@H]1OP(=O)([O-])[O-]
Right side:
- 1-(9Z,12Z)-octadecadienoyl-2-(9Z)-octadecenoyl-sn-glycerol [1-linoleoyl-2-oleoyl-sn-glycerol]: CHEBI:75471; formula C39H70O5, charge 0; SMILES CCCCC/C=C\C/C=C\CCCCCCCC(=O)OC[C@H](CO)OC(=O)CCCCCCC/C=C\CCCCCCCC
- CoA [coenzyme A(4−)]: CHEBI:57287; formula C21H32N7O16P3S, charge -4; SMILES CC(C)(COP(=O)([O-])OP(=O)([O-])OC[C@H]1O[C@@H](n2cnc3c(N)ncnc32)[C@H](O)[C@@H]1OP(=O)([O-])[O-])[C@@H](O)C(=O)NCCC(=O)NCCS
Reaction SMILES (left to right): CCCCCCCC/C=C\CCCCCCCC(=O)OC(CO)CO.CCCCC/C=C\C/C=C\CCCCCCCC(=O)SCCNC(=O)CCNC(=O)[C@H](O)C(C)(C)COP(=O)([O-])OP(=O)([O-])OC[C@H]1O[C@@H](N2C=NC3=C2N=CN=C3N)[C@H](O)[C@@H]1OP(=O)([O-])[O-]>>CCCCC/C=C\C/C=C\CCCCCCCC(=O)OC[C@H](CO)OC(=O)CCCCCCC/C=C\CCCCCCCC.CC(C)(COP(=O)([O-])OP(=O)([O-])OC[C@H]1O[C@@H](N2C=NC3=C2N=CN=C3N)[C@H](O)[C@@H]1OP(=O)([O-])[O-])[C@@H](O)C(=O)NCCC(=O)NCCS
Status: approved, chemically balanced.
Gene Ontology function: GO:0003846 2-acylglycerol O-acyltransferase activity
Specific form of: a 2-acylglycerol + an acyl-CoA = a 1,2-diacyl-sn-glycerol + CoA (RHEA:32947)

Literature: PMID:12077311
